MNXR169220: reaction in the MetaNetX namespace

Reaction: 1,2-dioctanoyl-3-O-[alpha-D-galactosyl-(1->6)-beta-D-galactosyl]-sn-glycerol + H2O = 2-octanoyl-3-O-[alpha-D-galactosyl-(1->6)-beta-D-galactosyl]-sn-glycerol + H(+) + octanoate
Mass and charge balanced.
Compounds:
- 1,2-dioctanoyl-3-O-[alpha-D-galactosyl-(1->6)-beta-D-galactosyl]-sn-glycerol (MNXM162612; chebi:90457), C31H56O15, charge 0, SMILES CCCCCCCC(=O)OC[C@H](CO[C@@H]1O[C@H](CO[C@H]2O[C@H](CO)[C@H](O)[C@H](O)[C@H]2O)[C@H](O)[C@H](O)[C@H]1O)OC(=O)CCCCCCC
- H2O (WATER; mnx:WATER), H2O, charge 0, SMILES [H]O[H]
- 2-octanoyl-3-O-[alpha-D-galactosyl-(1->6)-beta-D-galactosyl]-sn-glycerol (MNXM163153; chebi:90493), C23H42O14, charge 0, SMILES CCCCCCCC(=O)O[C@H](CO)CO[C@@H]1O[C@H](CO[C@H]2O[C@H](CO)[C@H](O)[C@H](O)[C@H]2O)[C@H](O)[C@H](O)[C@H]1O
- H(+) (MNXM1; mnx:PROTON), H, charge 1, SMILES [H+]
- octanoate (MNXM750; chebi:25646), C8H15O2, charge -1, SMILES CCCCCCCC(=O)[O-]

The same reaction in each source database:
- Rhea 48460: 1,2-dioctanoyl-3-O-[alpha-D-galactosyl-(1->6)-beta-D-galactosyl]-sn-glycerol + H2O = 2-octanoyl-3-O-[alpha-D-galactosyl-(1->6)-beta-D-galactosyl]-sn-glycerol + octanoate + H(+)
